1-amino-2,4-dibromoanthraquinone
Mus musculus, Comparative Toxicogenomics Database, MeSH C047777

1-amino-2,4-dibromoanthraquinone results in increased activity of protein:
- Nfe2l2, Nr1i3 (PMID 30203046)

1-amino-2,4-dibromoanthraquinone results in increased mutagenesis of gene:
- Hras (PMID 11560247)
